Organism: Bos taurus
Type: enzyme
General function: Involved in nucleic acid binding

Associated metabolites
trans-Aconitic acid

Protein: Heterogeneous nuclear ribonucleoprotein H2 (gene HNRPH2, UniProt A5D9B4, BMDBP01709)